Reaction: H2O + O2 + D-Aspartate <-> NH3 + H2O2 + Oxaloacetate (SABIO-RK)

Caenorhabditis elegans: D-aspartate oxidase (EC 1.4.3.1), ddo-3 (O01739). Source: Comparative characterization of three D-aspartate oxidases and one D-amino acid oxidase from Caenorhabditis elegans (PMID 20564561).
  O2 + D-Aspartate + H2O => NH3 + Oxaloacetate + H2O2; cofactor FAD; rate law Michaelis-Menten; recombinant; pH 8.3, 37 °C; Km(D-Aspartate) 0.00381 ± 0.00014 M, concentration(FAD) 6e-05 M, concentration(unknown compound) 0.00027 to 0.067 mg/ml, kcat 2.51 ± 0.03 s^-1, concentration(D-Aspartate) 0.001 to 0.04 M, kcat/Km(D-Aspartate) 658 M^-1 s^-1
Caenorhabditis elegans: D-aspartate oxidase (EC 1.4.3.1), ddo-1 (O45307). Source: Caenorhabditis elegans has two genes encoding functional d-aspartate oxidases (PMID 17140416).
  O2 + D-Aspartate + H2O => Oxaloacetate + H2O2 + NH3; rate law Michaelis-Menten; recombinant; pH 8.3, 37 °C; kcat/Km(D-Aspartate) 2125 M^-1 s^-1, Km(D-Aspartate) 0.00202 M, kcat 4.29 s^-1, concentration(D-Aspartate) 0 to 0.04 M, Vmax 0.0001027 katal g^-1
Caenorhabditis elegans: D-aspartate oxidase (EC 1.4.3.1), ddo-1 (O45307). Source: Comparative characterization of three D-aspartate oxidases and one D-amino acid oxidase from Caenorhabditis elegans (PMID 20564561).
  H2O + O2 + D-Aspartate => H2O2 + Oxaloacetate + NH3; cofactor FAD; rate law Michaelis-Menten; recombinant; pH 8.3, 37 °C; concentration(D-Aspartate) 0.001 to 0.04 M, concentration(unknown compound) 0.00027 to 0.067 mg/ml, concentration(FAD) 6e-05 M, kcat 26.1 ± 0.4 s^-1, kcat/Km(D-Aspartate) 4712 M^-1 s^-1, Km(D-Aspartate) 0.00554 ± 0.00027 M
Caenorhabditis elegans: D-aspartate oxidase (EC 1.4.3.1), ddo-2 (Q19564). Source: Caenorhabditis elegans has two genes encoding functional d-aspartate oxidases (PMID 17140416).
  H2O + D-Aspartate + O2 => Oxaloacetate + NH3 + H2O2; rate law Michaelis-Menten; recombinant; pH 8.3, 37 °C; kcat/Km(D-Aspartate) 8066 M^-1 s^-1, Vmax 7.333e-05 katal g^-1, kcat 3.07 s^-1, concentration(D-Aspartate) 0 to 0.04 M, Km(D-Aspartate) 0.00038 M
Caenorhabditis elegans: D-aspartate oxidase (EC 1.4.3.1), ddo-2 (Q19564). Source: Comparative characterization of three D-aspartate oxidases and one D-amino acid oxidase from Caenorhabditis elegans (PMID 20564561).
  O2 + D-Aspartate + H2O => H2O2 + Oxaloacetate + NH3; cofactor FAD; rate law Michaelis-Menten; recombinant; pH 8.3, 37 °C; kcat/Km(D-Aspartate) 2258 M^-1 s^-1, concentration(FAD) 6e-05 M, kcat 9.49 ± 0.13 s^-1, Km(D-Aspartate) 0.0042 ± 0.0002 M, concentration(unknown compound) 0.00027 to 0.067 mg/ml, concentration(D-Aspartate) 0.001 to 0.04 M
Homo sapiens: D-aspartate oxidase (EC 1.4.3.1), DDO (Q99489). Source: Comparative characterization of three D-aspartate oxidases and one D-amino acid oxidase from Caenorhabditis elegans (PMID 20564561).
  D-Aspartate + H2O + O2 => NH3 + Oxaloacetate + H2O2; tissue brain; cofactor FAD; rate law Michaelis-Menten; recombinant; pH 8.3, 37 °C; concentration(unknown compound) 0.00027 to 0.067 mg/ml, concentration(FAD) 6e-05 M, kcat 70.6 ± 0.8 s^-1, concentration(D-Aspartate) 0.001 to 0.04 M, kcat/Km(D-Aspartate) 3.303e+04 M^-1 s^-1, Km(D-Aspartate) 0.00214 ± 0.0001 M
Rhodosporidium toruloides: D-amino-acid oxidase (EC 1.4.3.3), DAO1 (P80324). Source: Engineering the substrate specificity of D-amino-acid oxidase (PMID 12021281).
  O2 + H2O + D-Aspartate => H2O2 + Oxaloacetate + NH3; recombinant; pH 8.5, 25 °C; concentration(O2) 0.000253 M, kcat/Km(D-Aspartate) 26.67 M^-1 s^-1, kcat 0.4833 s^-1, Km(D-Aspartate) 0.018 M
  O2 + D-Aspartate + H2O => H2O2 + Oxaloacetate + NH3
  H2O + O2 + D-Aspartate => H2O2 + NH3 + Oxaloacetate